Organism: Drosophila ananassae (Fruit fly)

Member: Molybdopterin synthase sulfur carrier subunit, gene Mocs2A, UniProt B3M269
  Location: Cytoplasm
  Function: Acts as a sulfur carrier required for molybdopterin biosynthesis. Component of the molybdopterin synthase complex that catalyzes the conversion of precursor Z into molybdopterin by mediating the incorporation of 2 sulfur atoms into precursor Z to generate a dithiolene group. In the complex, serves as sulfur donor by being thiocarboxylated (-COSH) at its C-terminus by MOCS3. After interaction with Mocs2B, the sulfur is then transferred to precursor Z to form molybdopterin.
  Evidence for the pathway: by sequence model
Member: Molybdopterin synthase catalytic subunit, gene Mocs2B, UniProt B3M268, EC 2.8.1.12
  2 [molybdopterin-synthase sulfur-carrier protein]-C-terminal-Gly-aminoethanethioate + cyclic pyranopterin phosphate + H2O = molybdopterin + 2 [molybdopterin-synthase sulfur-carrier protein]-C-terminal Gly-Gly + 2 H(+) [RHEA:26333]
  Location: Cytoplasm
  Evidence for the pathway: by sequence model
Member: Adenylyltransferase and sulfurtransferase MOCS3, gene Uba4, UniProt B3MLX7, EC 2.7.7.80, 2.8.1.11
  [molybdopterin-synthase sulfur-carrier protein]-C-terminal Gly-Gly + ATP + H(+) = [molybdopterin-synthase sulfur-carrier protein]-C-terminal Gly-Gly-AMP + diphosphate [RHEA:43616]
  [molybdopterin-synthase sulfur-carrier protein]-C-terminal Gly-Gly-AMP + S-sulfanyl-L-cysteinyl-[cysteine desulfurase] + AH2 = [molybdopterin-synthase sulfur-carrier protein]-C-terminal-Gly-aminoethanethioate + L-cysteinyl-[cysteine desulfurase] + A + AMP + 2 H(+) [RHEA:48612]
  Cofactors: Zn(2+)
  Location: Cytoplasm, cytosol
  Function: Plays a central role in 2-thiolation of mcm(5)S(2)U at tRNA wobble positions of cytosolic tRNA(Lys), tRNA(Glu) and tRNA(Gln). Also essential during biosynthesis of the molybdenum cofactor. Acts by mediating the C-terminal thiocarboxylation of sulfur carriers URM1 and MOCS2A. Its N-terminus first activates URM1 and MOCS2A as acyl-adenylates (-COAMP), then the persulfide sulfur on the catalytic cysteine is transferred to URM1 and MOCS2A to form thiocarboxylation (-COSH) of their C-terminus. The reaction probably involves hydrogen sulfide that is generated from the persulfide intermediate and that acts as a nucleophile towards URM1 and MOCS2A. Subsequently, a transient disulfide bond is formed. Does not use thiosulfate as sulfur donor; NFS1 probably acting as a sulfur donor for thiocarboxylation reactions.
  Evidence for the pathway: by sequence model
Member: Molybdenum cofactor sulfurase, gene mal, UniProt B3MZN7, EC 2.8.1.9
  Mo-molybdopterin + L-cysteine + AH2 = thio-Mo-molybdopterin + L-alanine + A + H2O [RHEA:42636]
  Cofactors: pyridoxal 5'-phosphate
  Function: Sulfurates the molybdenum cofactor. Sulfation of molybdenum is essential for xanthine dehydrogenase (XDH) and aldehyde oxidase (ADO) enzymes in which molybdenum cofactor is liganded by 1 oxygen and 1 sulfur atom in active form.
  Evidence for the pathway: by similarity

Pathway: molybdopterin biosynthesis (cofactor biosynthesis) in Drosophila ananassae (Fruit fly).
